BMP2: pathway-derived functional interactions
Reactome functional interaction network. Organism: Homo sapiens.

BMP2 acts on [activation, same complex, shared input] SMAD5, SMAD9.
BMP2 acts on [activation] ATF2, CBFB, DLX5, GATA-4, NKX2-5, RUNX2, TAB1, TAB2.
BMP2 acts on and is inhibited (-) by [activation, inhibition, same complex, shared input] SMAD6.
BMP2 acts on and is inhibited (-) by [activation, inhibition] MAP3K7.
BMP2 is functionally linked, without direction, to [predicted, same complex, shared input] TGFBR2.
BMP2 is functionally linked, without direction, to [same complex, shared input] ACVR2B, AHSG, BMPR1A, BMPR1B, BMPR2, CER1, CHRD, CHRDL1, FST, FSTL1, GREM1, GREM2, HJV, NOG, PPP1CA, PPP1R15A, RGMA, RGMB, SMAD1, SMAD7, SMURF1, SMURF2, SOSTDC1, XIAP, ZFYVE16.
BMP2 is functionally linked, without direction, to [shared input] BAMBI.
BMP2 is inhibited by (-) [inhibition, same complex, shared input] ACVR2A.
BMP2 is inhibited by (-) [inhibition] INHA, INHBA, TGFBR3.